phenylethylamine degradation I
Source: HumanCyc, through Pathway Commons. Organism: Homo sapiens.
Genes (6): ALDH2, ALDH3A2, AOC2, AOC3, MAOA, MAOB
Small molecules (5): 2-phenylethanaminium; ammonium; hydrogen peroxide; phenylacetaldehyde; phenylacetate
The pairs below are inferred automatically from reactions and complexes. Any citations are for those, not for the pair itself.

Network:
- AOC2 catalyses a step that precedes the step catalysed by ALDH2 [PMID 8605195, 19588076]; ALDH3A2 [PMID 4156831, 8920635, 9653080, 9884322, 9924972, 15035803 and 3 more].
- AOC3 catalyses a step that precedes the step catalysed by ALDH2 [PMID 8605195, 19588076]; ALDH3A2 [PMID 4156831, 8920635, 9653080, 9884322, 9924972, 12586697 and 4 more].
- MAOA catalyses a step that precedes the step catalysed by ALDH2 [PMID 3526948, 4156831, 8605195, 10631996, 11134050, 11812236]; ALDH3A2 [PMID 3996536, 4156831, 8920635, 9653080, 9884322, 9924972 and 5 more].
- MAOB catalyses a step that precedes the step catalysed by ALDH2 [PMID 4156831, 8605195, 10631996, 11134050]; ALDH3A2 [PMID 3996536, 4156831, 8920635, 9653080, 9884322, 9924972 and 5 more].
- phenylacetaldehyde is consumed under control of ALDH2 [PMID 8605195]; ALDH3A2.
- 2-phenylethanaminium is consumed under control of AOC2, AOC3 [PMID 8920635, 9653080, 10389141, 15035803, 19588076]; MAOA, MAOB [PMID 8920635, 9653080, 10389141, 11134050, 15035803].
- phenylacetaldehyde is used to produce phenylacetate [PMID 15230339, 17379813, 18621017].
- 2-phenylethanaminium is used to produce ammonium, hydrogen peroxide, phenylacetaldehyde [PMID 8920635, 9653080, 10389141, 15035803].
- ALDH2 controls production of phenylacetate [PMID 8605195].
- ALDH3A2 controls production of phenylacetate.
- AOC2 controls production of hydrogen peroxide [PMID 4156831, 8255365, 8920635, 9653080, 9924972, 10389141 and 7 more]; phenylacetaldehyde [PMID 8920635, 9653080, 10389141, 15035803, 19588076]; ammonium [PMID 4156831, 8255365, 8920635, 9653080, 9924972, 10389141 and 6 more].
- AOC3 controls production of hydrogen peroxide [PMID 2051998, 3111885, 4156831, 7040832, 8255365, 8920635 and 19 more]; phenylacetaldehyde [PMID 8920635, 9653080, 10389141, 15035803, 19588076]; ammonium [PMID 2051998, 3111885, 4156831, 7040832, 8255365, 8920635 and 17 more].
- MAOA controls production of hydrogen peroxide [PMID 2764901, 3996536, 4156831, 4398930, 6408492, 8211186 and 12 more]; phenylacetaldehyde [PMID 8920635, 9653080, 10389141, 11134050, 15035803]; ammonium [PMID 2764901, 3996536, 4156831, 6408492, 8255365, 8920635 and 9 more].
- MAOB controls production of hydrogen peroxide [PMID 3996536, 4016087, 4156831, 6788990, 8255365, 8920635 and 9 more]; phenylacetaldehyde [PMID 6788990, 8920635, 9653080, 10389141, 11134050, 15035803]; ammonium [PMID 3996536, 4156831, 8255365, 8920635, 9653080, 9924972 and 7 more].